Organism: Homo sapiens
Source: UniProt family, family

Members (2):
COX6A1, COX6A2

Category: Cytochrome c oxidase subunit 6A